# RBM4
Organism: Homo sapiens
Identifier: Q9BWF3
Protein name: RNA-binding protein 4

Regulation collected from pathway and interaction resources:
- SRPK1 (SRSF protein kinase 1) acts on RBM4 [HPRD, PhosphoSite, iPTMnet; PMID 17284590, 23897118]
- WT1 (Wilms tumor protein) inhibits RBM4 [SIGNOR; PMID 16934801]
- E2F4 (Transcription factor E2F4) regulates transcription of RBM4 [HTRIdb; PMID 17531812]
- Phosphorylation at Ser309 by SRPK1 [HPRD, PhosphoSite]
- Binding partners, no direction known: CCNA1 [HPRD, SPIKE; PMID 15159402, 16189514]; EIF4A1 [DIP, HINT, IntAct; PMID 17284590, 22678294]; SMAD5 [HPRD, SPIKE; PMID 15231748, 16189514]

Intercellular roles and location: intracellular, transmembrane